Cloutier2009_EnergyMetabolism_ModelE (BioModels MODEL1006230059)

Publication: PMID 19828503

This a model from the article:
The control systems structures of energy metabolism.
Cloutier M, Wellstead P. J R Soc Interface 2010 Apr 6;7(45):651-65 19828503 ,
Abstract:
The biochemical regulation of energy metabolism (EM) allows cells to modulate their energetic output depending on available substrates and requirements. To this end, numerous biomolecular mechanisms exist that allow the sensing of the energetic state and corresponding adjustment of enzymatic reaction rates. This regulation is known to induce dynamic systems properties such as oscillations or perfect adaptation. Although the various mechanisms of energy regulation have been studied in detail from many angles at the experimental and theoretical levels, no framework is available for the systematic analysis of EM from a control systems perspective. In this study, we have used principles well known in control to clarify the basic system features that govern EM. The major result is a subdivision of the biomolecular mechanisms of energy regulation in terms of widely used engineering control mechanisms: proportional, integral, derivative control, and structures: feedback, cascade and feed-forward control. Evidence for each mechanism and structure is demonstrated and the implications for systems properties are shown through simulations. As the equivalence between biological systems and control components presented here is generic, it is also hypothesized that our work could eventually have an applicability that is much wider than the focus of the current study.
This model was taken from the CellML repository and automatically converted to SBML.
The original model was: Cloutier M, Wellstead P. (2009) - version=1.0
The original CellML model was created by:
Catherine Lloyd
The University of Auckland


Rules and equations
- d(F6P)/dt = V_hk - (V_pfk - V_pfk2)
- d(F26P)/dt = V_pfk2
- d(GAP)/dt = 2 * V_pfk - V_pk
- d(PYR)/dt = V_pk - (V_op + V_ldh)
- d(LAC)/dt = 2.25 * V_ldh + V_lac
- d(ATP)/dt = (2 * V_pk + 15 * V_op + V_ck - (V_hk + V_pfk + V_pfk2 + V_ATPase)) * (1 - dAMP_dATP)^(-1)
- d(PCr)/dt = -V_ck
- V_hk = Vmax_hk * ATP / (ATP + Km_ATP_hk) * (1 + (F6P / KI_F6P)^4)^(-1)
- V_op = Vmax_op * PYR / (PYR + Km_PYR_op) * ADP / (ADP + Km_ADP_op) * 1 / (1 + 0.1 * ATP / ADP)
- V_ldh = kf_ldh * PYR - kr_ldh * LAC
- V_ck = kf_ck * PCr * ADP - kr_ck * Cr * ATP
- Cr = PCrtot - PCr
- ADP = ATP / 2 * (-Q_adk + sqrt(u))
- u = Q_adk^2 + 4 * Q_adk * (ANP / ATP - 1)
- dAMP_dATP = -1 + Q_adk / 2 + -0.5 * sqrt(u) + Q_adk * ANP / (ATP * sqrt(u))
- AMP = ANP - (ATP + ADP)
- ATP_inh = ((1 + nATP * ATP / KI_ATP) / (1 + ATP / KI_ATP))^4
- V_pfk = Vmax_pfk * F6P / (F6P + Km_F6P_pfk) * ATP / (ATP + Km_ATP_pfk) * F26P / (F26P + Km_F26P_pfk) * ATP_inh * AMP_act
- V_pfk2 = Vmaxf_pfk2 * ATP / (ATP + Km_ATP_pfk2) * F6P / (F6P + Km_F6P_pfk2) * AMP_pfk2 - Vmaxr_pfk2 * F26P / (F26P + Km_F26P_pfk2)
- V_pk = Vmax_pk * GAP / (GAP + Km_GAP_pk) * ADP / (ADP + Km_ADP_pk) * ATP_inh
- AMP_act = ((1 + AMP / Ka_AMP) / (1 + nAMP * AMP / Ka_AMP))^4
- v_stim = stim * (v1_n + v2_n * (time - to) / t_n_stim * exp(-(time - to) * unitpulseSB / t_n_stim)) * unitpulseSB
- V_ATPase = Vmax_ATPase * ATP / (ATP + Km_ATP) * (1 + v_stim)
- V_lac = Vlac_0 * (1 + v_stim * K_LAC) - K_LAC_eff * LAC
- unitpulseSB = {1 if time >= to and time <= to + tend; otherwise 0}
- AMP_pfk2 = (AMP / Kamp_pfk2)^nh_amp / (1 + (AMP / Kamp_pfk2)^nh_amp)

Parameters
F6P = 0.2; F26P = 0.001; GAP = 0.0405; PYR = 0.1; LAC = 0.5; ATP = 2.402; PCr = 18.14; Vmax_hk = 2.5; Km_ATP_hk = 0.5; KI_F6P = 0.068; Vmax_pfk = 3.85; Km_ATP_pfk = 0.05
Km_F6P_pfk = 0.18; Km_F26P_pfk = 0.01; Vmaxf_pfk2 = 0.0002; Vmaxr_pfk2 = 0.0001036; Km_ATP_pfk2 = 0.05; Km_F6P_pfk2 = 0.01; Km_F26P_pfk2 = 0.0001; Vmax_pk = 5; Km_ADP_pk = 0.005; Km_GAP_pk = 0.4; Vmax_op = 1; Km_ADP_op = 0.005
Km_PYR_op = 0.5; kf_ldh = 0; kr_ldh = 0; kf_ck = 3; kr_ck = 1.26; PCrtot = 20; Vmax_ATPase = 0.9355; Km_ATP = 0.5; Vlac_0 = 0.355; K_LAC_eff = 0.71; K_LAC = 0.641; nATP = 0.4
KI_ATP = 1; nAMP = 0.5; Ka_AMP = 0.05; stim = 1; to = 50; tend = 200; v1_n = 0.5; v2_n = 0; t_n_stim = 2; ANP = 2.51; Q_adk = 0.92; Kamp_pfk2 = 0.005
nh_amp = 2